Mre11a (MGI:MGI:1100512)
Organism: Mus musculus
Type: Gene Ontology causal activity model

Annotated activities:
- Mre11a acts causally upstream of or within double-strand break repair (occurs in oocyte) [PMID 17291760]
- Mre11a acts causally upstream of or within homologous chromosome pairing at meiosis (occurs in spermatocyte) [PMID 17291760]
- Mre11a acts causally upstream of or within cell population proliferation [PMID 9224597]
- Mre11a acts causally upstream of or within mitotic intra-S DNA damage checkpoint signaling (occurs in fibroblast) [PMID 18614044]
- Mre11a acts causally upstream of or within DNA damage response [PMID 17500065]
- Mre11a acts causally upstream of or within chromosome organization (occurs in fibroblast) [PMID 14690604]
- Mre11a acts causally upstream of or within mitotic G2 DNA damage checkpoint signaling (occurs in fibroblast) [PMID 14690604]
Other statements:
- Mre11a (located in nucleus) [PMID 15364958]
- Mre11a (part of Mre11 complex) [GO_REF:0000008]